MNXR95598: 1-acylglycerol-3-phosphate O-acyltransferase 1 (C18:2,C18:1)

Reaction: (9Z)-octadecenoyl-CoA (MNXM1364155) + Lysophosphatidic acid (homo sapiens, C18:2) (MNXM147503) = Phosphatidic acid (homo sapiens, C18:2, C18:1) (MNXM147274) + CoA (MNXM727276)
Not balanced or not checked.
Compounds:
- (9Z)-octadecenoyl-CoA (MNXM1364155; chebi:57387), C39H64N7O17P3S, charge -4, SMILES CCCCCCCC/C=C\CCCCCCCC(=O)SCCNC(=O)CCNC(=O)[C@H](O)C(C)(C)COP(=O)([O-])OP(=O)([O-])OC[C@H]1O[C@@H](N2C=NC3=C2N=CN=C3N)[C@H](O)[C@@H]1OP(=O)([O-])[O-]
- Lysophosphatidic acid (homo sapiens, C18:2) (MNXM147503; biggM:alpa_hs_18_2)
- Phosphatidic acid (homo sapiens, C18:2, C18:1) (MNXM147274; biggM:pa_hs_18_2_18_1)
- CoA (MNXM727276; chebi:57287), C21H32N7O16P3S, charge -4, SMILES CC(C)(COP(=O)([O-])OP(=O)([O-])OC[C@H]1O[C@@H](N2C=NC3=C2N=CN=C3N)[C@H](O)[C@@H]1OP(=O)([O-])[O-])[C@@H](O)C(=O)NCCC(=O)NCCS

The same reaction in each source database:
- BiGG AGPAT1_18_2_18_1 (1-acylglycerol-3-phosphate O-acyltransferase 1 (C18:2,C18:1)): Coenzyme A + Phosphatidic acid (homo sapiens, C18:2, C18:1) = Octadecenoyl-CoA (n-C18:1CoA) + Lysophosphatidic acid (homo sapiens, C18:2)
